BirA regulon
Shewanella frigidimarina NCIMB 400, RegPrecise 3

Biological process: Biotin biosynthesis
Effector: Biotin
Regulator family: BirA
Regulator locus tag: Sfri_0132
Regulog: BirA - Shewanellaceae
Regulator type: Transcription factor
Regulation mode: repressor
Size: 5 genes in 2 operons
Method: comparative genomics reconstruction; positions are relative to the first gene's start codon

Regulated operons:
Operon bioB-bioF-bioC-bioD
  Site: TAGTAAAGC-(15)-CGTTGACAG at -87 (score 7.3)
  bioB (Sfri_1475): Biotin synthase (EC 2.8.1.6)
  bioF (Sfri_1476): 8-amino-7-oxononanoate synthase (EC 2.3.1.47)
  bioC (Sfri_1477): Biotin synthesis protein bioC
  bioD (Sfri_1478): Dethiobiotin synthetase (EC 6.3.3.3)
Operon bioA
  Site: CTGTCAACG-(15)-GCTTTACTA at -60 (score 7.3)
  bioA (Sfri_1474): Adenosylmethionine-8-amino-7-oxononanoate aminotransferase (EC 2.6.1.62)
